MNXR188537: Nucleoside-triphosphatase (GTP)

Reaction: GDP (MNXM1103285) + H(+) (MNXM1) + phosphate (MNXM9) = GTP (MNXM1103553) + H2O (WATER)
Mass and charge balanced.
EC numbers: 2.3.1.193 (tRNA(Met) cytidine acetyltransferase); 2.7.7.4 (sulfate adenylyltransferase); 3.1.3.2 (acid phosphatase); 3.4.24; 3.6.1; 3.6.1.15 (nucleoside-triphosphate phosphatase); 3.6.1.3 (Deleted entry); 3.6.1.5 (apyrase); 3.6.4.13 (RNA helicase); 3.6.5; 3.6.5.1 (heterotrimeric G-protein GTPase); 3.6.5.2 (small monomeric GTPase); 3.6.5.3 (protein-synthesizing GTPase); 3.6.5.4 (signal-recognition-particle GTPase); 3.6.5.5 (dynamin GTPase); 3.6.5.6 (tubulin GTPase); 3.6.5.n1 (elongation factor 4)

The same reaction in each source database:
- BiGG NTP3 (Nucleoside-triphosphatase (GTP)): GDP C10H12N5O11P2 + H+ + Phosphate = GTP C10H12N5O14P3 + H2O H2O
- BiGG NTP3e (Nucleoside-triphosphatase (GTP)): GDP C10H12N5O11P2 + H+ + Phosphate = GTP C10H12N5O14P3 + H2O H2O
- BiGG NTP3pp (Nucleoside-triphosphatase (GTP) (periplasm)): GDP C10H12N5O11P2 + H+ + Phosphate = GTP C10H12N5O14P3 + H2O H2O
- KEGG R00335 (GTP phosphohydrolase): GTP + H2O <=> GDP + Orthophosphate
- MetaCyc RXN0-5462: GTP + H2O => H+ + GDP + phosphate
- Rhea 19669: GTP + H2O = GDP + phosphate + H(+)
- SABIO-RK 816: H2O + GTP = Phosphate + GDP
- ModelSEED rxn00241 (GTP phosphohydrolase; GTP phosphohydrolase (cell-regulating); GTP phosphohydrolase (signalling); GTP phosphohydrolase (vesicle-releasing); R00335; heterotrimeric G-protein GTPase; nucleoside-triphosphatase (GTP); small monomeric GTPase): H2O + GTP = Phosphate + GDP + H+
- ModelSEED rxn18911 (heterotrimeric G-protein GTPase; 3.6.5.1-RXN.p; GTP phosphohydrolase; GTP phosphohydrolase (cell-regulating); GTP phosphohydrolase (signalling); GTP phosphohydrolase (vesicle-releasing); nucleoside-triphosphatase (GTP); small monomeric GTPase): H2O + GTP = Phosphate + GDP + H+
- ModelSEED rxn27617 (3.6.5.1-RXN.d; GTP phosphohydrolase; GTP phosphohydrolase (cell-regulating); GTP phosphohydrolase (signalling); GTP phosphohydrolase (vesicle-releasing); heterotrimeric G-protein GTPase; nucleoside-triphosphatase (GTP); small monomeric GTPase): H2O + GTP = Phosphate + GDP + H+
- ModelSEED rxn32003 (GTP phosphohydrolase; GTP phosphohydrolase (cell-regulating); GTP phosphohydrolase (signalling); GTP phosphohydrolase (vesicle-releasing); heterotrimeric G-protein GTPase; nucleoside-triphosphatase (GTP); rxn1414_v; small monomeric GTPase): H2O + GTP = Phosphate + GDP + H+
- ModelSEED rxn32004 (3.6.5.1-RXN.r; GTP phosphohydrolase; GTP phosphohydrolase (cell-regulating); GTP phosphohydrolase (signalling); GTP phosphohydrolase (vesicle-releasing); heterotrimeric G-protein GTPase; nucleoside-triphosphatase (GTP); small monomeric GTPase): H2O + GTP = Phosphate + GDP + H+
- ModelSEED rxn32006 (3.6.5.3-RXN.m; GTP phosphohydrolase; GTP phosphohydrolase (cell-regulating); GTP phosphohydrolase (signalling); GTP phosphohydrolase (vesicle-releasing); heterotrimeric G-protein GTPase; nucleoside-triphosphatase (GTP); small monomeric GTPase): H2O + GTP = Phosphate + GDP + H+
- ModelSEED rxn37993 (3.6.5.4-RXN.e; GTP phosphohydrolase; GTP phosphohydrolase (cell-regulating); GTP phosphohydrolase (signalling); GTP phosphohydrolase (vesicle-releasing); heterotrimeric G-protein GTPase; nucleoside-triphosphatase (GTP); small monomeric GTPase): H2O + GTP = Phosphate + GDP + H+
- ModelSEED rxn37994 (3.6.5.3-RXN.n; GTP phosphohydrolase; GTP phosphohydrolase (cell-regulating); GTP phosphohydrolase (signalling); GTP phosphohydrolase (vesicle-releasing); heterotrimeric G-protein GTPase; nucleoside-triphosphatase (GTP); small monomeric GTPase): H2O + GTP = Phosphate + GDP + H+
- ModelSEED rxn38229 (NUCLEOSIDE-TRIPHOSPHATASE-RXN.w.maizeexp.GDP_GTP; GTP phosphohydrolase; GTP phosphohydrolase (cell-regulating); GTP phosphohydrolase (signalling); GTP phosphohydrolase (vesicle-releasing); heterotrimeric G-protein GTPase; nucleoside-triphosphatase (GTP); small monomeric GTPase): H2O + GTP = Phosphate + GDP + H+
- ModelSEED rxn38239 (NUCLEOSIDE-TRIPHOSPHATASE-RXN.x.maizeexp.GDP_GTP; GTP phosphohydrolase; GTP phosphohydrolase (cell-regulating); GTP phosphohydrolase (signalling); GTP phosphohydrolase (vesicle-releasing); heterotrimeric G-protein GTPase; nucleoside-triphosphatase (GTP); small monomeric GTPase): H2O + GTP = Phosphate + GDP + H+
- VMH NTP3e: Water + GTP => h + hydrogenphosphate + GDP
